Mitochondrial pathway: Vitamin metabolism
Species: Mus musculus
Database: MitoCarta3.0 (Rath et al. 2021, PMID:33174596)
Parent terms: is a Metabolism
Child terms with annotated genes: Choline and betaine metabolism (7); Folate and 1-C metabolism (22); Vitamin D metabolism (4); Biotin utilizing proteins (5); Vitamin C metabolism (2); Vitamin B1 metabolism (1); Vitamin A metabolism (5); Vitamin B12 metabolism (4); Vitamin B2 metabolism (3); Vitamin B6 metabolism (2)

Choline and betaine metabolism (7):
Aldh7a1 Chdh Dmgdh Etfa Etfb Etfdh Sardh

Folate and 1-C metabolism (22):
- Aldh1l1 (aldehyde dehydrogenase 1 family, member L1)
- Aldh1l2 (aldehyde dehydrogenase 1 family, member L2)
- Aldh7a1 (aldehyde dehydrogenase family 7, member A1)
- Amt (aminomethyltransferase)
- Chdh (choline dehydrogenase)
- Dmgdh (dimethylglycine dehydrogenase precursor)
- Fpgs (folylpolyglutamyl synthetase)
- Gtpbp3 (GTP binding protein 3)
- Mtfmt (mitochondrial methionyl-tRNA formyltransferase)
- Mthfd1l (methylenetetrahydrofolate dehydrogenase (NADP+ dependent) 1-like)
- Mthfd2 (methylenetetrahydrofolate dehydrogenase (NAD+ dependent), methenyltetrahydrofolate cyclohydrolase)
- Mthfd2l (methylenetetrahydrofolate dehydrogenase (NADP+ dependent) 2-like)
- Mthfs (5, 10-methenyltetrahydrofolate synthetase)
- Mthfsl (5, 10-methenyltetrahydrofolate synthetase-like)
- Mto1 (mitochondrial tRNA translation optimization 1)
- Qdpr (quinoid dihydropteridine reductase)
- Sardh (sarcosine dehydrogenase)
- Sfxn1 (sideroflexin 1)
- Sfxn3 (sideroflexin 3)
- Shmt2 (serine hydroxymethyltransferase 2 (mitochondrial))
- Slc25a32 (solute carrier family 25, member 32)
- Slc25a38 (solute carrier family 25, member 38)

Vitamin D metabolism (4):
Cyp24a1, Cyp27b1, Fdx1, Fdxr

Biotin utilizing proteins (5):
- Acaca (acetyl-Coenzyme A carboxylase alpha)
- Acacb (acetyl-Coenzyme A carboxylase beta)
- Mccc1 (methylcrotonoyl-Coenzyme A carboxylase 1 (alpha))
- Pcca (propionyl-Coenzyme A carboxylase, alpha polypeptide)
- Pcx (pyruvate carboxylase)

Vitamin C metabolism (2):
Glrx2, Txn2

Vitamin B1 metabolism (1):
- Slc25a19 (solute carrier family 25 (mitochondrial thiamine pyrophosphate carrier), member 19)

Vitamin A metabolism (5):
- Akr1b10 (aldo-keto reductase family 1, member B10)
- Dhrs4 (dehydrogenase/reductase 4)
- Bco2 (beta-carotene oxygenase 2)
- Rdh13 (retinol dehydrogenase 13 (all-trans and 9-cis))
- Rdh14 (retinol dehydrogenase 14 (all-trans and 9-cis))

Vitamin B12 metabolism (4):
Mmaa Mmab Mmadhc Mmut

Vitamin B2 metabolism (3):
- Slc25a32 (solute carrier family 25, member 32)
- Rfk (riboflavin kinase)
- Flad1 (flavin adenine dinucleotide synthetase 1)

Vitamin B6 metabolism (2):
- Plpbp (pyridoxal phosphate binding protein)
- Pnpo (pyridoxine 5'-phosphate oxidase)
